MNXR187678: reaction in the MetaNetX namespace

Reaction: 2 Reduced flavin + 2 O2 + a 12-hydroxyjasmonyl-L-alpha-amino acid = 2 Flavin + a 12-hydroxy-12-oxojasmonyl-L-alpha-amino acid + 3 H2O
Not balanced or not checked.

The same reaction in each source database:
- ModelSEED rxn47860: 2 O2 + 2 Reduced flavin + CPD-19821 = 3 H2O + 3 H+ + 2 Flavin + 12-carboxyjasmonoyl-L-amino-acids
